Reaction class: C1b-C6a:*-O6a:C2b+O1a-C2b+O6a
KEGG reaction class RC01621 (atom-type changes at the reaction centre, the different atoms and the matched atoms)

## Substrate-product pairs
  Abscisate / Abscisic alcohol

## Reactions
  Abscisic alcohol <=> Abscisate (R06959)
